Reactions and enzymes of one metabolic pathway
1. hexadecanal + CoA + NAD+ = hexadecanoyl-CoA + NADH + H+
   enzyme:  (EC 1.2.1); hexadecanal dehydrogenase (acylating) (EC 1.2.1.42)
   note: natural substrates, generic
   ids: KEGG R01277; MetaCyc 1.2.1.42-RXN,RXN-13273; BRENDA BR29402
2. ATP + a long-chain fatty acid + CoA = AMP + diphosphate + a long-chain fatty acyl-CoA
   enzyme: 4-coumarate-CoA ligase (EC 6.2.1.12) [Arabidopsis thaliana 4CL1, 4CL2, 4CL3, 4CL4, 4CLL1, 4CLL2, 4CLL3, 4CLL6, 4CLL8]; long-chain-fatty-acid-CoA ligase (EC 6.2.1.3) [Homo sapiens ACSBG1, ACSBG2, ACSL1, ACSL3, ACSL4, ACSL5, ACSL6, SLC27A1, SLC27A2, SLC27A3, SLC27A4, SLC27A5; Mus musculus Acsbg1, Acsbg2, Acsl1, Acsl3, Acsl4, Acsl5, Acsl6, Slc27a1, Slc27a2, Slc27a3, Slc27a4, Slc27a5; Saccharomyces cerevisiae S288C FAA1, FAA2, FAA3, FAA4; Escherichia coli K-12 fadD; Arabidopsis thaliana LACS1, LACS2, LACS3, LACS4, LACS5, LACS6, LACS7, LACS8, LACS9; Bacillus subtilis subsp. subtilis str. 168 lcfA, lcfB]; phenylacetate-CoA ligase (EC 6.2.1.30) [Escherichia coli K-12 paaK]; OPC-8:CoA ligase (EC 6.2.1.B3); firefly luciferase (EC 1.13.12.7)
   note: general reaction; natural substrates
   ids: KEGG R00390,R01280; MetaCyc RXN-16380,RXN-7904,RXN-9623; SABIO-RK 10953,1496; BRENDA BR82,BS287
3. long-chain fatty aldehyde = long-chain alkane + carbon monoxide
   enzyme:  (EC 4.1.99)
   note: natural substrates, generic
   ids: MetaCyc RXN-13281
Gene names in square brackets are Swiss-Prot proteins with that EC number.

Pathway: alkane biosynthesis II (MetaCyc pathway; reactions matched in BKMS-react)